MNXR172082: exo-alpha-sialidase

Reaction: N-Glycoloyl-neuraminyl-alpha-(2,6)-N-acetylgalactosamine (MNXM1099623) + H2O (WATER) = N-acetyl-D-galactosamine (MNXM1105933) + N-glycoloylneuraminate (MNXM1106131)
Not balanced or not checked.
EC numbers: 3.2.1.18 (exo-alpha-sialidase)

The same reaction in each source database:
- SABIO-RK 14182: H2O + N-Glycoloyl-neuraminyl-alpha-(2,6)-N-acetylgalactosamine = N-Acetylgalactosamine + N-Glycoloyl-neuraminate
